Data on one enzyme class from the literature (BRENDA) (part 3 of 3)
Reaction: ATP + L-cysteine + tRNACys = AMP + diphosphate + L-Cysteinyl-tRNACys
Natural substrates and products in Mycolicibacterium smegmatis: ATP + L-cysteine + tRNACys -> AMP + diphosphate + L-cysteinyl-tRNACys [Ravishankar 2016]
Cofactors in Mycolicibacterium smegmatis: ATP [Ravishankar 2016]
Metals and ions in Mycolicibacterium smegmatis: Mg2+ (required) [Ravishankar 2016]
Function in Mycolicibacterium smegmatis: evolution (multiple genes encode for aminoacyl-tRNA synthetases from Mycobacterium smegmatis, e.g. glutamyl (GluRS), cysteinyl (CysRS), prolyl (ProRS) and lysyl (LysRS) tRNA synthetases) [Ravishankar 2016]; physiological function (Essentiality of lysyl and cysteinyl-tRNA synthetases of Mycobacterium smegmatis) [Ravishankar 2016]; physiological function (the enzyme is essential for growth) [Ravishankar 2016]
Localisation in Mycolicibacterium smegmatis: membrane (transmembrane segment analysis of lysyl-tRNA synthetase) [Ravishankar 2016]
Variants in Mycolicibacterium smegmatis: generation of conditional expression strains, conditional expression plasmids are electroporated into Mycobacterium smegmatis strain mc2155, analysis of inducer dependency of conditional expression strains, overview [Ravishankar 2016]
Cloning in Mycolicibacterium smegmatis: gene cysS, DNA and amino acid sequence determination and analysis, sequence comparisons, recombinant expression in conditional expression strains of Mycobacterium smegmatis strain mc2155 from pAZI9452 vector [Ravishankar 2016]
Application in Mycolicibacterium smegmatis: drug development (aminoacyl-tRNA synthetases are attractive targets for the discovery of antibacterial agents) [Ravishankar 2016]
Natural substrates and products in Bacillus subtilis: ATP + L-cysteine + tRNACys -> AMP + diphosphate + L-cysteinyl-tRNACys [Pelchat 1999]; probable regulation of enzyme activity by processing of polycistronic mRNA [Pelchat 1999]
Cofactors in Bacillus subtilis: ATP [Pelchat 1999]
Cloning in Bacillus subtilis: the gene encoding the enzyme is expressed as a polycistronic gltX-cysE-cysS transcript, which is processed to a cysE-cysS transcript, regulatory implications [Pelchat 1999]
Substrates and products in Astragalus crotalariae: ATP + 2-aminobutyric acid + tRNACys -> AMP + diphosphate + L-alpha-aminobutyryl-tRNACys [Burnell 1979]; ATP + L-cysteine + tRNACys -> AMP + diphosphate + L-cysteinyl-tRNACys [Burnell 1979]; ATP + selenocysteine + tRNACys -> AMP + diphosphate + selenocysteinyl-tRNACys [Burnell 1979]; ATP-diphosphate exchange [Burnell 1979]; selenocysteine can replace cysteine in ATP-diphosphate exchange [Burnell 1979]; 2-aminobutyric acid can replace cysteine in ATP-diphosphate exchange [Burnell 1979]
KM in Astragalus crotalariae: 0.045 mM for Cys (ATP-diphosphate exchange) [Burnell 1979]; 0.063 mM for selenocysteine (ATP-diphosphate exchange) [Burnell 1979]; 10 mM for 2-aminobutyric acid (ATP-diphosphate exchange) [Burnell 1979]
Source tissue in Astragalus crotalariae: seed [Burnell 1979]
Substrates and products in Astragalus lentiginosus / Astragalus racemosus: ATP + 2-aminobutyric acid + tRNACys -> AMP + diphosphate + L-alpha-aminobutyryl-tRNACys [Burnell 1979]; ATP + L-cysteine + tRNACys -> AMP + diphosphate + L-cysteinyl-tRNACys [Burnell 1979]; ATP + selenocysteine + tRNACys -> AMP + diphosphate + selenocysteinyl-tRNACys [Burnell 1979]; ATP-diphosphate exchange [Burnell 1979]; selenocysteine can replace cysteine in ATP-diphosphate exchange [Burnell 1979]; 2-aminobutyric acid can replace cysteine in ATP-diphosphate exchange [Burnell 1979]
KM in Astragalus lentiginosus / Astragalus racemosus: 0.05 mM for selenocysteine (ATP-diphosphate exchange) [Burnell 1979]; 0.06 mM for Cys (ATP-diphosphate exchange) [Burnell 1979]; 10 mM for 2-aminobutyric acid (ATP-diphosphate exchange) [Burnell 1979]
Source tissue in Astragalus lentiginosus / Astragalus racemosus: seed [Burnell 1979]
Natural substrates and products in Mus musculus: ATP + L-cysteine + tRNACys -> AMP + diphosphate + L-cysteinyl-tRNACys [Akaike 2017]
Cofactors in Mus musculus: ATP [Akaike 2017]
Function in Mus musculus: metabolism (the enzyme plays a crucial role in endogenous cysteine hydropersulfide production and serves as the principal cysteine persulfide synthase in vivo) [Akaike 2017]
Localisation in Mus musculus: mitochondrion [Akaike 2017]
Source tissue in Mus musculus: liver [Akaike 2017]
Subunits in Mus musculus: x * 50000, SDS-PAGE [Akaike 2017]
Purification in Mus musculus: Ni-NTA agarose column chromatography [Akaike 2017]
Natural substrates and products in Halobacterium salinarum: ATP + L-cysteine + tRNACys -> AMP + diphosphate + L-cysteinyl-tRNACys [Reed 2014]
Cofactors in Halobacterium salinarum: ATP [Reed 2014]
Metals and ions in Halobacterium salinarum: Zn2+ (required) [Reed 2014]
Inhibitors (-) in Halobacterium salinarum: KCl (the enzyme loses half of its activity at KCl concentrations below 2 M) [Reed 2014]
Cloning in Halobacterium salinarum: expressed in Escherichia coli [Reed 2014]
Purification in Halobacterium salinarum: HisTrap HP nickel-affinity column chromatography [Reed 2014]
Substrates and products in Astragalus bisulcatus: ATP + 2-aminobutyric acid + tRNACys -> AMP + diphosphate + L-alpha-aminobutyryl-tRNACys [Burnell 1979]; ATP + L-cysteine + tRNACys -> AMP + diphosphate + L-cysteinyl-tRNACys [Burnell 1979]; ATP-diphosphate exchange [Burnell 1979]; 2-aminobutyric acid can replace cysteine in ATP-diphosphate exchange [Burnell 1979]
KM in Astragalus bisulcatus: 0.17 mM for Cys (ATP-diphosphate exchange) [Burnell 1979]; 10 mM for 2-aminobutyric acid (ATP-diphosphate exchange) [Burnell 1979]
Source tissue in Astragalus bisulcatus: seed [Burnell 1979]
Substrates and products in Bos taurus: ATP + L-cysteine + tRNACys -> AMP + diphosphate + L-cysteinyl-tRNACys [Walker 1983]
Localisation in Bos taurus: cytoplasm [Walker 1983]; mitochondrion [Walker 1983]
Source tissue in Bos taurus: liver [Walker 1983]
Molecular weight in Bos taurus: 82000 Da (gel filtration, mitochondrial enzyme) [Walker 1983]; 262000 Da (gel filtration, cytoplasmic enzyme) [Walker 1983]
Substrates and products in Geobacillus stearothermophilus: ATP + L-cysteine + tRNACys -> AMP + diphosphate + L-cysteinyl-tRNACys [Bruton 1979]; ATP-diphosphate exchange [Bruton 1979]
Subunits in Geobacillus stearothermophilus: monomer (1 * 54000, SDS-PAGE) [Bruton 1979]
Molecular weight in Geobacillus stearothermophilus: 54000 Da (gel filtration) [Bruton 1979]
Storage in Geobacillus stearothermophilus: -20°C, 50% glycerol [Bruton 1979]
Application in Mycoplasma hyopneumoniae: molecular biology (Mycoplasmas hyopneumoniae are collected from bronchial alveolar lavage samples of infected pigs 28 days postinfection and compared to broth-grown cells using microarrays. During lung infection, the analysis indicates that 79 genes are differentially expressed. Of the down-regulated genes, 28 of 46 (61%) lacked an assigned function, in comparison to 21 of 33 (63%) of up-regulated genes. Cysteinyl-tRNA synthetase is down-regulated in vivo) [Madsen 2008]
Natural substrates and products in Bacillus subtilis 168T: ATP + L-cysteine + tRNACys -> AMP + diphosphate + L-cysteinyl-tRNACys [Pelchat 1999]; probable regulation of enzyme activity by processing of polycistronic mRNA [Pelchat 1999]
Natural substrates and products in Halobacterium sp. NRC-1: ATP + L-cysteine + tRNACys -> AMP + diphosphate + L-cysteinyl-tRNACys [Evilia 2006]
Substrates and products in Halobacterium sp. NRC-1: Halobacterium sp. contains an unusual peptide that is unique to several halophile archaeal CysRS, which catalyze attachment of cysteine to tRNACys to generate the essential cysteinyl-tRNACys required for protein synthesis, deletion of the peptide reduces the catalytic efficiency of aminoacylation by a factor of 100 that largely results from a defect in kcat, rather than the Km for tRNACys, the acidity of the peptide is not important for the kcat of tRNA aminoacylation [Evilia 2006]
Natural substrates and products in Mycolicibacterium smegmatis mc2155 / ATCC 700084: ATP + L-cysteine + tRNACys -> AMP + diphosphate + L-cysteinyl-tRNACys [Ravishankar 2016]
Natural substrates and products in Mycobacterium leprae TN: ATP + L-cysteine + tRNACys -> AMP + diphosphate + L-cysteinyl-tRNACys [Mohana Parvatha Varddhini 2015]

Enzyme: EC 6.1.1.16: cysteine-tRNA ligase.
Protein in Mycolicibacterium smegmatis: MSMEG_6095 (A0R578) (MSMEG_6095 (A0R578): gene cysS) [Ravishankar 2016]
Names used in Mycolicibacterium smegmatis: CysRS [Ravishankar 2016]; cysS [Ravishankar 2016]; cysteinyl tRNA synthetase [Ravishankar 2016]; Cysteinyl-tRNA synthetase [Ravishankar 2016]; MSMEG_6074 [Ravishankar 2016]
Protein in Bacillus subtilis: gene cysS [Pelchat 1999]
Names used in Bacillus subtilis: CysRS [Pelchat 1999]; Cysteine translase [Pelchat 1999]; Cysteine--tRNA ligase [Pelchat 1999]; Cysteinyl-transfer ribonucleate synthetase [Pelchat 1999]; Cysteinyl-transfer RNA synthetase [Pelchat 1999]; Cysteinyl-tRNA synthetase [Pelchat 1999]; Synthetase, cysteinyl-transfer ribonucleate [Pelchat 1999]
Protein in Astragalus crotalariae: studied in [Burnell 1979]
Protein in Astragalus lentiginosus / Astragalus racemosus: studied in [Burnell 1979]
Protein in Mus musculus: studied in [Akaike 2017]
Names used in Mus musculus: CARS2 (isoform) [Akaike 2017]; Cysteinyl-tRNA synthetase [Akaike 2017]
Protein in Halobacterium salinarum: studied in [Reed 2014]
Names used in Halobacterium salinarum: CysRS [Reed 2014]; Cysteinyl-tRNA synthetase [Reed 2014]
Protein in Astragalus bisulcatus: studied in [Burnell 1979]
Protein in Bos taurus: studied in [Walker 1983]
Protein in Geobacillus stearothermophilus: studied in [Bruton 1979]
Protein in Mycoplasma hyopneumoniae: studied in [Madsen 2008]
Names used in Mycoplasma hyopneumoniae: cysS [Madsen 2008]; Cysteinyl-tRNA synthetase [Madsen 2008]
Protein in Bacillus subtilis 168T: gene cysS [Pelchat 1999]
Protein in Halobacterium sp. NRC-1: studied in [Evilia 2006]
Protein in Mycolicibacterium smegmatis mc2155 / ATCC 700084: MSMEG_6095 (A0R578) (gene cysS) [Ravishankar 2016]
Protein in Mycobacterium leprae TN: cysS (P57990) [Mohana Parvatha Varddhini 2015]
Protein in no activity in Archaeoglobus fulgidus: studied in [Fukunaga 2007a, Fukunaga 2007b]
Protein in no activity in Methanococcus jannaschii: studied in [Fukunaga 2007b]

References:
[Walker 1983] Walker, E.J.; Treacy, G.B.; Jeffrey, P.D. Molecular weights of mitochondrial and cytoplasmic aminoacyl-tRNA synthetases of beef liver and their complexes (1983), Biochemistry, 22, 1934-1941.
[Bruton 1979] Bruton, C.J.; Cox, L.A.M. Cysteinyl-tRNA synthetase from Bacillus stearothermophilus. A structural and functional monomer (1979), Eur. J. Biochem., 100, 301-308.
[Burnell 1979] Burnell, J.N.; Shrift, A. Cysteinyl-tRNA synthetase from Astragalus species (1979), Plant Physiol., 63, 1095-1097.
[Pelchat 1999] Pelchat, M.; Lapointe, J. In vivo and in vitro processing of the Bacillus subtilis transcript coding for glutamyl-tRNA synthetase, serine acetyltransferase, and cysteinyl-tRNA synthetase (1999), RNA, 5, 281-289.
[Evilia 2006] Evilia, C.; Hou, Y.M. Acquisition of an insertion peptide for efficient aminoacylation by a halophile tRNA synthetase (2006), Biochemistry, 45, 6835-6845.
[Fukunaga 2007a] Fukunaga, R.; Yokoyama, S. Structural insights into the second step of RNA-dependent cysteine biosynthesis in archaea: crystal structure of Sep-tRNA:Cys-tRNA synthase from Archaeoglobus fulgidus (2007), J. Mol. Biol., 370, 128-141.
[Fukunaga 2007b] Fukunaga, R.; Yokoyama, S. Structural insights into the first step of RNA-dependent cysteine biosynthesis in archaea (2007), Nat. Struct. Mol. Biol., 14, 272-279.
[Madsen 2008] Madsen, M.L.; Puttamreddy, S.; Thacker, E.L.; Carruthers, M.D.; Minion, F.C. Transcriptome changes in Mycoplasma hyopneumoniae during infection (2008), Infect. Immun., 76, 658-663.
[Akaike 2017] Akaike, T.; Ida, T.; Wei, F.Y.; Nishida, M.; Kumagai, Y.; Alam, M.M.; Ihara, H.; Sawa, T.; Matsunaga, T.; Kasamatsu, S.; Nishimura, A.; Morita, M.; Tomizawa, K.; Nishimura, A.; Watanabe, S.; Inaba, K.; Shima, H.; Tanuma, N.; Jung, M.; Fujii, S.; Watanabe, Y.; Ohmuraya, M.; Nagy, P.; Feelisch, M.; Fukuto, Cysteinyl-tRNA synthetase governs cysteine polysulfidation and mitochondrial bioenergetics (2017), Nat. Commun., 8, 1177 .
[Ravishankar 2016] Ravishankar, S.; Ambady, A.; Swetha, R.G.; Anbarasu, A.; Ramaiah, S.; Sambandamurthy, V.K. Essentiality assessment of cysteinyl and lysyl-tRNA synthetases of Mycobacterium smegmatis (2016), PLoS ONE, 11, e0147188 .
[Reed 2014] Reed, C.J.; Bushnell, S.; Evilia, C. Circular dichroism and fluorescence spectroscopy of cysteinyl-tRNA synthetase from Halobacterium salinarum ssp. NRC-1 demonstrates that group I cations are particularly effective in providing structure and stability to this halophilic protein (2014), PLoS ONE, 9, e89452 .
[Mohana Parvatha Varddhini 2015] Mohana Parvatha Varddhini, S.; Sankaranarayanan, R.; Udayakumar, M.; Thamotharan, S. Identification of potential inhibitors of cysteinyl tRNA synthetase from Mycobacterium leprae TN strain through in silico virtual screening (2015), Res. J. Pharm. Biol. Chem. Sci., 6, 1737-1743 .